Transcription factor: FOXA1 (forkhead box A1)
Organism: Homo sapiens
Source: OmniPath curated transcription factor targets (part 1 of 2)

Targets, with the resources that list them (844):
- A2M: DoRothEA, ENCODE-proximal, PAZAR
- ABCA1: CollecTRI, DoRothEA, PAZAR, TRRUST; PMID 24807696
- ABCC5: DoRothEA, ENCODE-proximal, PAZAR
- ABHD11: DoRothEA, ENCODE-proximal, PAZAR
- ABHD2: DoRothEA, PAZAR; PMID 21572391
- ABHD4: DoRothEA, ENCODE-proximal, PAZAR
- ACAD8 (acyl-CoA dehydrogenase family member 8): DoRothEA, ENCODE-proximal, PAZAR
- ACE: DoRothEA, ENCODE-distal, PAZAR
- ACP1 (acid phosphatase 1): ENCODE-proximal
- ACSM3: ENCODE-distal
- ACSS2 (acyl-CoA synthetase short chain family member 2): ENCODE-distal
- ADAMTS3: DoRothEA, ENCODE-distal, PAZAR
- ADAMTS9 (ADAM metallopeptidase with thrombospondin type 1 motif 9): DoRothEA, PAZAR; PMID 21572391
- ADD2: DoRothEA, ENCODE-distal, PAZAR
- ADGRG6 (adhesion G protein-coupled receptor G6): DoRothEA, ENCODE-proximal, PAZAR, ReMap
- ADIPOQ: DoRothEA, ENCODE-proximal, PAZAR
- AFAP1L2 (actin filament associated protein 1 like 2): DoRothEA, ENCODE-distal, PAZAR
- AFF3: DoRothEA, HOCOMOCO, PAZAR, ReMap; PMID 21572391
- AFP: CollecTRI, DoRothEA, ENCODE-proximal, ExTRI, GEREDB, NTNU.Curated, PAZAR; PMID 10455192, 14521963
- AGO2: DoRothEA, ENCODE-proximal, PAZAR
- AGPS: DoRothEA, ENCODE-proximal, PAZAR
- AGR2: ARACNe-GTEx, CollecTRI, DoRothEA, ENCODE-proximal, ExTRI, GEREDB, NTNU.Curated, PAZAR, TFe, TRRUST; PMID 16222343, 20048076
- AHCY: DoRothEA, ENCODE-proximal, PAZAR
- AHNAK: DoRothEA, ENCODE-proximal, PAZAR
- AHSG: DoRothEA, ENCODE-proximal, PAZAR
- AIG1: DoRothEA, ENCODE-distal, PAZAR
- AJUBA: ENCODE-proximal
- AKAP1: DoRothEA, ENCODE-proximal, PAZAR
- AKAP6 (A-kinase anchoring protein 6): DoRothEA, PAZAR, ReMap; PMID 21572391
- AKT1S1: DoRothEA, ENCODE-proximal, PAZAR
- ALB: CollecTRI, ENCODE-proximal, ExTRI, NTNU.Curated; PMID 14521963, 8455618
- ALDH1A2: DoRothEA, ENCODE-distal, PAZAR, ReMap
- ALDH6A1: ENCODE-proximal
- AMBP (alpha-1-microglobulin/bikunin precursor): ENCODE-proximal
- ANAPC1 (anaphase promoting complex subunit 1): DoRothEA, ENCODE-distal, PAZAR
- ANG: DoRothEA, ENCODE-proximal, PAZAR
- ANK3: DoRothEA, ENCODE-proximal, PAZAR, ReMap
- ANKRD1 (ankyrin repeat domain 1): DoRothEA, ENCODE-proximal, HOCOMOCO, PAZAR
- ANKRD22: DoRothEA, ENCODE-proximal, PAZAR
- ANKRD29: DoRothEA, PAZAR; PMID 21572391
- ANKRD30BL: ENCODE-proximal
- ANKRD6: DoRothEA, PAZAR; PMID 21572391
- ANXA6: DoRothEA, ENCODE-proximal, PAZAR
- AOPEP: DoRothEA, PAZAR; PMID 21572391
- AP4S1: DoRothEA, ENCODE-proximal, PAZAR
- APOA1: DoRothEA, ENCODE-proximal, TFe
- APOA2: ENCODE-proximal
- APOB: CollecTRI, DoRothEA, ENCODE-proximal, ExTRI, NTNU.Curated, ORegAnno, PAZAR, TRRUST; PMID 8441395
- APOC3: ENCODE-proximal
- APOH: DoRothEA, ENCODE-proximal, PAZAR
- APOL4: ENCODE-distal
- APOM: ENCODE-proximal
- AR (androgen receptor): CollecTRI, DoRothEA, GEREDB, PAZAR, SIGNOR; PMID 18178153, 24875621
- ARFGEF3: ARACNe-GTEx, DoRothEA, PAZAR; PMID 21572391
- ARHGAP1: DoRothEA, ENCODE-proximal, PAZAR
- ARHGEF28: DoRothEA, ENCODE-proximal, ReMap
- ARL4A: DoRothEA, ENCODE-distal, PAZAR
- ARSB: DoRothEA, ENCODE-proximal, PAZAR
- ASCC3: DoRothEA, PAZAR; PMID 21572391
- ASH2L: DoRothEA, ENCODE-distal, PAZAR
- ATAD2: DoRothEA, ENCODE-distal, ENCODE-proximal, PAZAR
- ATF6 (activating transcription factor 6): DoRothEA, ENCODE-proximal, PAZAR
- ATP2B1: DoRothEA, ENCODE-distal, PAZAR
- ATP8B1: DoRothEA, ENCODE-distal, PAZAR, ReMap
- ATXN7: DoRothEA, PAZAR, ReMap; PMID 21572391
- ATXN7L1: DoRothEA, PAZAR; PMID 21572391
- AXIN2: DoRothEA, ENCODE-proximal, PAZAR
- B3GALT1: DoRothEA, ENCODE-proximal, PAZAR
- B3GNT5: DoRothEA, PAZAR; PMID 21572391
- BAHCC1: DoRothEA, ENCODE-proximal, PAZAR
- BANF2: DoRothEA, ENCODE-proximal, PAZAR
- BASP1 (brain abundant membrane attached signal protein 1): DoRothEA, PAZAR; PMID 21572391
- BAZ2A: DoRothEA, ENCODE-proximal, PAZAR
- BBOX1: DoRothEA, PAZAR; PMID 21572391
- BBX: DoRothEA, PAZAR, ReMap; PMID 21572391
- BCAS1: ARACNe-GTEx, DoRothEA, ENCODE-proximal, PAZAR; PMID 21572391
- BCAS3: DoRothEA, PAZAR, ReMap; PMID 21572391
- BCL2: CollecTRI, DoRothEA, DoRothEA-A, ExTRI, HTRI, HTRIdb, NTNU.Curated, PAZAR, SIGNOR, TRRUST; PMID 19127412
- BCL2L1: DoRothEA, ENCODE-proximal, PAZAR
- BCL6: DoRothEA, ENCODE-proximal, PAZAR
- BCL9: DoRothEA, PAZAR; PMID 21572391
- BDH1: DoRothEA, ENCODE-proximal, PAZAR
- BFSP2: DoRothEA, PAZAR; PMID 21572391
- BIRC6: DoRothEA, ENCODE-distal, PAZAR, ReMap
- BMP7: DoRothEA, PAZAR; PMID 21572391
- BPIFB2: DoRothEA, ENCODE-proximal, PAZAR
- BRCA1: CollecTRI, DoRothEA, ENCODE-distal, ExTRI, NTNU.Curated, PAZAR, TRRUST; PMID 16331276
- BRINP2: DoRothEA, PAZAR; PMID 21572391
- BRIP1: DoRothEA, PAZAR, ReMap; PMID 21572391
- BSCL2: ENCODE-distal
- BTD: DoRothEA, ENCODE-proximal, PAZAR
- BTG1: DoRothEA, ENCODE-proximal, PAZAR
- BUB1: ENCODE-distal
- C1QTNF9B: DoRothEA, JASPAR, PAZAR; PMID 21572391
- C2: ENCODE-proximal
- C4BPB: ENCODE-proximal
- C5 (complement C5): DoRothEA, ENCODE-proximal, PAZAR
- C5orf47: DoRothEA, PAZAR; PMID 21572391
- C8B: ENCODE-proximal
- C8orf34: DoRothEA, PAZAR; PMID 21572391
- CA2: DoRothEA, PAZAR; PMID 21572391
- CAB39: DoRothEA, PAZAR; PMID 21572391
- CALD1: DoRothEA, ENCODE-proximal, HOCOMOCO, PAZAR, ReMap
- CALML5: DoRothEA, PAZAR; PMID 21572391
- CAMLG (calcium modulating ligand): DoRothEA, ENCODE-proximal, PAZAR
- CAPG: DoRothEA, ENCODE-distal, PAZAR
- CAPN2: DoRothEA, ENCODE-proximal, PAZAR
- CARS1: DoRothEA, ENCODE-distal, PAZAR
- CBFA2T2 (CBFA2/RUNX1 partner transcriptional co-repressor 2): DoRothEA, ENCODE-proximal, PAZAR, ReMap
- CCDC159: ENCODE-proximal
- CCDC170: DoRothEA, PAZAR; PMID 21572391
- CCDC183: DoRothEA, ENCODE-proximal, PAZAR
- CCDC47: DoRothEA, PAZAR; PMID 21572391
- CCDC6: DoRothEA, ENCODE-distal, PAZAR
- CCL16: DoRothEA, ENCODE-proximal, PAZAR
- CCL20: ENCODE-proximal
- CCN2: DoRothEA, ENCODE-proximal, PAZAR
- CCNG2: CollecTRI, DoRothEA, ExTRI, NTNU.Curated, PAZAR, TRRUST; PMID 22596188
- CD160: DoRothEA, PAZAR; PMID 21572391
- CD302: ENCODE-proximal
- CD55: DoRothEA, ENCODE-proximal, PAZAR
- CD7: DoRothEA, ENCODE-distal, PAZAR
- CDC42BPA: DoRothEA, ENCODE-distal, PAZAR
- CDH1: ARACNe-GTEx, DoRothEA, ENCODE-distal, PAZAR
- CDH12: DoRothEA, PAZAR; PMID 21572391
- CDH18: DoRothEA, JASPAR, PAZAR, ReMap; PMID 21572391
- CDH23 (cadherin related 23): DoRothEA, ENCODE-distal, PAZAR
- CDK12: DoRothEA, ENCODE-proximal, PAZAR
- CDK3: ENCODE-proximal
- CDK6: DoRothEA, PAZAR; PMID 21572391
- CDKN1A: DoRothEA, ENCODE-proximal, HOCOMOCO, JASPAR, PAZAR
- CDKN2A: CollecTRI, DoRothEA, ExTRI, HTRI, HTRIdb, NTNU.Curated; PMID 19340300, 23443045
- CDS2: DoRothEA, ENCODE-distal, PAZAR
- CDYL2: DoRothEA, PAZAR; PMID 21572391
- CEBPA: CollecTRI, DoRothEA, DoRothEA-A, HTRI, HTRIdb, PAZAR; PMID 19074951
- CEMIP: DoRothEA, PAZAR; PMID 21572391
- CEP15: PAZAR; PMID 21572391
- CFAP157: DoRothEA, ENCODE-proximal, PAZAR
- CFAP161: DoRothEA, ENCODE-distal, PAZAR
- CFAP299: DoRothEA, PAZAR; PMID 21572391
- CFAP418: DoRothEA, PAZAR; PMID 21572391
- CFAP45: DoRothEA, ENCODE-proximal, PAZAR
- CFB (complement factor B): ENCODE-proximal
- CFLAR: DoRothEA, ENCODE-proximal, PAZAR
- CFTR: ARACNe-GTEx, CollecTRI, DoRothEA, PAZAR, ReMap, TRRUST; PMID 24440874
- CHD6: DoRothEA, PAZAR; PMID 21572391
- CHTOP: DoRothEA, ENCODE-proximal, PAZAR
- CITED2: DoRothEA, ENCODE-proximal, PAZAR
- CLASP1: DoRothEA, ENCODE-distal, JASPAR, PAZAR, ReMap
- CLASP2 (cytoplasmic linker associated protein 2): DoRothEA, ENCODE-distal, PAZAR
- CLIC1: ENCODE-proximal
- CLTC: DoRothEA, ENCODE-distal, PAZAR
- CMBL: DoRothEA, ENCODE-distal, PAZAR
- CNNM3: DoRothEA, ENCODE-proximal, PAZAR
- CNOT1: ENCODE-distal
- CNST: DoRothEA, ENCODE-distal, PAZAR; PMID 21572391
- COBLL1: DoRothEA, PAZAR; PMID 21572391
- COG1: DoRothEA, ENCODE-proximal, PAZAR
- COL5A2: DoRothEA, PAZAR; PMID 21572391
- CP (ceruloplasmin): DoRothEA, ENCODE-proximal, JASPAR, PAZAR
- CPED1: DoRothEA, ENCODE-distal, PAZAR
- CPN1: DoRothEA, ENCODE-proximal, PAZAR
- CPOX: DoRothEA, ENCODE-proximal, HOCOMOCO, JASPAR, PAZAR
- CPSF4L: DoRothEA, ENCODE-proximal, PAZAR
- CRAMP1: DoRothEA, ENCODE-distal, PAZAR
- CREB3L1: DoRothEA, PAZAR; PMID 21572391
- CREB3L4 (cAMP responsive element binding protein 3 like 4): ARACNe-GTEx, DoRothEA, ENCODE-proximal, PAZAR
- CRYBG3: DoRothEA, PAZAR; PMID 21572391
- CSAG1: ENCODE-distal
- CTAG2: ENCODE-distal
- CTDSP1: DoRothEA, ENCODE-proximal, PAZAR
- CTSF: DoRothEA, ENCODE-proximal, PAZAR
- CTSH: DoRothEA, ENCODE-distal, PAZAR
- CTSS: ENCODE-distal
- CUEDC1: DoRothEA, ENCODE-proximal, PAZAR
- CXADR (CXADR cell adhesion molecule): DoRothEA, ENCODE-distal, PAZAR
- CYP24A1: DoRothEA, PAZAR; PMID 21572391
- CYP27C1: DoRothEA, HOCOMOCO, PAZAR; PMID 21572391
- CYP3A4 (cytochrome P450 family 3 subfamily A member 4): DoRothEA, PAZAR; PMID 15100175
- CYP3A43: DoRothEA, ENCODE-proximal, PAZAR
- DAPK1: DoRothEA, JASPAR, PAZAR; PMID 21572391
- DAZL: DoRothEA, ENCODE-distal, HOCOMOCO, PAZAR
- DBNL: DoRothEA, ENCODE-proximal, PAZAR
- DCAF11: ENCODE-proximal
- DDAH2: ENCODE-proximal
- DEPP1: ENCODE-proximal
- DEUP1 (deuterosome assembly protein 1): DoRothEA, ENCODE-distal, PAZAR
- DHCR24: DoRothEA, ENCODE-proximal, HOCOMOCO, PAZAR
- DHRS2: ARACNe-GTEx, DoRothEA, ENCODE-proximal, PAZAR
- DHRS3: DoRothEA, ENCODE-proximal, PAZAR
- DHX8: ENCODE-proximal
- DLK1: DoRothEA, ENCODE-distal, PAZAR
- DNAH14: DoRothEA, ENCODE-distal, PAZAR
- DNAJB3P: ENCODE-proximal
- DNAJC5B: DoRothEA, ENCODE-proximal, PAZAR
- DNAJC6: ENCODE-distal
- DNPEP: DoRothEA, JASPAR, PAZAR; PMID 21572391
- DOCK8: DoRothEA, PAZAR; PMID 21572391
- DOK5: DoRothEA, PAZAR; PMID 21572391
- DORIP1: DoRothEA, ENCODE-proximal, PAZAR
- DPAGT1: DoRothEA, ENCODE-proximal, HOCOMOCO, PAZAR
- DSCR4: DoRothEA, ENCODE-distal, PAZAR
- DSCR8: DoRothEA, ENCODE-distal, PAZAR
- DSP: DoRothEA, ENCODE-proximal, PAZAR
- DTD2: DoRothEA, ENCODE-proximal, PAZAR
- DUSP1: DoRothEA, ENCODE-proximal, PAZAR
- DUSP10: DoRothEA, ENCODE-proximal, PAZAR
- DUSP11: DoRothEA, ENCODE-proximal, PAZAR
- DUSP4: DoRothEA, PAZAR; PMID 21572391
- DUSP6: DoRothEA, ENCODE-proximal, PAZAR
- DYNC1H1: DoRothEA, ENCODE-distal, PAZAR
- DYNLRB2 (dynein light chain roadblock-type 2): DoRothEA, ENCODE-proximal, PAZAR
- EAPP: DoRothEA, ENCODE-proximal, HOCOMOCO, JASPAR, PAZAR
- EARS2: DoRothEA, PAZAR; PMID 21572391
- EBF1: DoRothEA, PAZAR; PMID 21572391
- ECT2: DoRothEA, ENCODE-proximal, PAZAR
- EDN1: DoRothEA, ENCODE-proximal, PAZAR
- EFCAB11: DoRothEA, ENCODE-proximal, PAZAR
- EFL1: ENCODE-proximal
- EFNA1: DoRothEA, ENCODE-proximal, PAZAR
- EGLN3: DoRothEA, ENCODE-distal, PAZAR, ReMap
- EIF2B5: DoRothEA, ENCODE-proximal, PAZAR
- EIF3B: ENCODE-distal
- ELF3: ARACNe-GTEx, CollecTRI, DoRothEA, ENCODE-proximal, NTNU.Curated, PAZAR; PMID 23266329
- ELK3: DoRothEA, ENCODE-proximal, JASPAR, PAZAR
- ELL2: DoRothEA, ENCODE-proximal, PAZAR
- ELOF1: DoRothEA, ENCODE-proximal, PAZAR
- EOLA2 (endothelium and lymphocyte associated ASCH domain 2): DoRothEA, ENCODE-distal, PAZAR
- EPB41L2 (erythrocyte membrane protein band 4.1 like 2): DoRothEA, ENCODE-distal, PAZAR, ReMap
- EPB41L5 (erythrocyte membrane protein band 4.1 like 5): DoRothEA, PAZAR; PMID 21572391
- EPHX1: DoRothEA, PAZAR; PMID 15465926
- ERBB2: DoRothEA, ENCODE-proximal, PAZAR
- ERBB3: ARACNe-GTEx, DoRothEA, ENCODE-distal, IntAct, PAZAR
- ESR1: CollecTRI, DoRothEA, DoRothEA-A, GEREDB, PAZAR, ReMap, TRRUST; PMID 20501593, 21572391, 24290378
- ESYT3: DoRothEA, ENCODE-distal, PAZAR
- ETFB (electron transfer flavoprotein subunit beta): ENCODE-proximal
- ETV4: DoRothEA, ENCODE-proximal, PAZAR
- ETV5: ENCODE-proximal
- EXOSC2: DoRothEA, ENCODE-proximal, PAZAR
- EXPH5: DoRothEA, ENCODE-proximal, PAZAR
- EYA2: DoRothEA, HOCOMOCO, JASPAR, PAZAR, ReMap; PMID 21572391
- EYS: DoRothEA, PAZAR; PMID 21572391
- EZH1: DoRothEA, ENCODE-proximal, PAZAR
- EZH2: ENCODE-distal
- FABP1: CollecTRI, DoRothEA, ENCODE-proximal, ExTRI, NTNU.Curated, PAZAR; PMID 23318274
- FAM43A: DoRothEA, ENCODE-proximal, PAZAR
- FAM50B: DoRothEA, ENCODE-proximal, PAZAR
- FANK1: DoRothEA, ENCODE-proximal, PAZAR
- FASLG: DoRothEA, PAZAR; PMID 21572391
- FASTKD4 (FASTK mitochondrial RNA regulator 4): ENCODE-distal
- FBXL15: ENCODE-distal
- FBXL18: DoRothEA, ENCODE-proximal, HOCOMOCO, JASPAR, PAZAR
- FBXO31: DoRothEA, ENCODE-proximal, PAZAR
- FBXO32: DoRothEA, ENCODE-proximal, PAZAR
- FCHO2: DoRothEA, ENCODE-proximal, HOCOMOCO, JASPAR, PAZAR
- FDFT1: DoRothEA, ENCODE-distal, HOCOMOCO, JASPAR, PAZAR
- FEM1B: DoRothEA, ENCODE-proximal, PAZAR
- FGA: ARACNe-GTEx, DoRothEA, ENCODE-proximal, PAZAR
- FGB: ENCODE-proximal
- FGD5 (FYVE, RhoGEF and PH domain containing 5): DoRothEA, ENCODE-distal, PAZAR
- FGFR2: DoRothEA, ENCODE-distal, PAZAR, ReMap
- FGG: DoRothEA, ENCODE-proximal, PAZAR
- FGL1: DoRothEA, ENCODE-proximal, PAZAR
- FKBP9: ENCODE-distal
- FLOT1: ENCODE-proximal
- FMN1: DoRothEA, ENCODE-proximal, HOCOMOCO, JASPAR, PAZAR
- FMO5: DoRothEA, ENCODE-distal, PAZAR
- FOXA1: DoRothEA, ENCODE-proximal, PAZAR; PMID 21572391
- FOXA2: ARACNe-GTEx, DoRothEA, ENCODE-proximal, PAZAR
- FOXN3: DoRothEA, PAZAR, ReMap; PMID 21572391
- FOXP1: DoRothEA, ENCODE-proximal, HOCOMOCO, JASPAR, PAZAR, ReMap; PMID 21572391
- FOXP2: DoRothEA, ENCODE-proximal, HOCOMOCO, JASPAR, PAZAR, ReMap
- FOXP4: DoRothEA, PAZAR; PMID 21572391
- FOXQ1: DoRothEA, ENCODE-proximal, PAZAR
- FRAT1: DoRothEA, ENCODE-proximal, PAZAR
- FRAT2: DoRothEA, ENCODE-proximal, PAZAR
- FST: DoRothEA, ENCODE-proximal, PAZAR
- FSTL5: DoRothEA, PAZAR, ReMap; PMID 21572391
- FUT8: DoRothEA, ENCODE-distal, PAZAR, ReMap; PMID 21572391
- FZD2 (frizzled class receptor 2): ENCODE-distal
- G2E3: DoRothEA, ENCODE-proximal, PAZAR
- G6PC1 (glucose-6-phosphatase catalytic subunit 1): DoRothEA, ENCODE-proximal, PAZAR, TFe
- GADD45G: DoRothEA, PAZAR; PMID 21572391
- GAGE1: ENCODE-distal
- GAGE12F: ENCODE-distal
- GAGE2C: ENCODE-distal
- GAGE2D: ENCODE-distal
- GAGE4: ENCODE-distal
- GALNT10: DoRothEA, HOCOMOCO, JASPAR, PAZAR; PMID 21572391
- GAPVD1: DoRothEA, PAZAR; PMID 21572391
- GAS2: DoRothEA, ENCODE-proximal, PAZAR
- GATA1 (GATA binding protein 1): ENCODE-distal
- GCG: ARACNe-GTEx, CollecTRI, DoRothEA, ExTRI, NTNU.Curated, TRRUST; PMID 15631623, 15828872, 21824252
- GCNT2: DoRothEA, JASPAR, PAZAR; PMID 21572391
- GDF15: DoRothEA, ENCODE-proximal, HOCOMOCO, PAZAR
- GET4: DoRothEA, ENCODE-proximal, PAZAR
- GFM2: DoRothEA, ENCODE-distal, PAZAR
- GMPS: DoRothEA, ENCODE-distal, PAZAR
- GNA14: DoRothEA, PAZAR; PMID 21572391
- GOLM1: ARACNe-GTEx, DoRothEA, ENCODE-proximal, PAZAR; PMID 21572391
- GOLPH3L: DoRothEA, ENCODE-distal, PAZAR
- GPD1L: DoRothEA, ENCODE-distal, PAZAR
- GPR85: DoRothEA, PAZAR; PMID 21572391
- GPRC5C: DoRothEA, ENCODE-proximal, PAZAR
- GPT2: DoRothEA, ENCODE-proximal, PAZAR
- GRAMD1A: DoRothEA, ENCODE-proximal, PAZAR; PMID 21572391
- GREB1 (growth regulating estrogen receptor binding 1): CollecTRI, DoRothEA, ENCODE-proximal, ExTRI, IntAct, NTNU.Curated, PAZAR; PMID 20068169, 25303530
- GRHL2: ARACNe-GTEx, DoRothEA, PAZAR, ReMap; PMID 21572391
- GRHL3: DoRothEA, ENCODE-distal, PAZAR
- GRK4: DoRothEA, ENCODE-proximal, PAZAR
- GSE1: DoRothEA, ENCODE-proximal, PAZAR, ReMap
- GSTO1: ENCODE-proximal
- GSTP1: DoRothEA, ENCODE-proximal, PAZAR
- GTF2H2: ENCODE-distal
- GTPBP2: ENCODE-distal
- GTSF1: DoRothEA, ENCODE-distal, PAZAR
- H1-1: ENCODE-distal
- H1-3: ENCODE-distal
- H1-4: DoRothEA, ENCODE-distal, PAZAR
- H1-6: ENCODE-distal
- H2AC1: ENCODE-distal
- H2AC6: DoRothEA, ENCODE-distal, PAZAR
- H2AC8 (H2A clustered histone 8): ENCODE-distal
- H2BC18: ENCODE-distal
- H2BC21: DoRothEA, ENCODE-distal, PAZAR
- H2BC5: ENCODE-distal
- H2BC6 (H2B clustered histone 6): ENCODE-distal
- H2BC9: ENCODE-distal
- H3-3B: DoRothEA, ENCODE-proximal, PAZAR
- H3C3: ENCODE-distal
- H4C9 (H4 clustered histone 9): DoRothEA, ENCODE-distal, ENCODE-proximal, PAZAR
- HACL1 (2-hydroxyacyl-CoA lyase 1): ENCODE-proximal
- HAL: DoRothEA, ENCODE-proximal, PAZAR
- HBP1: DoRothEA, ENCODE-proximal, PAZAR
- HCFC1: ENCODE-distal
- HDAC1: DoRothEA, ENCODE-distal, PAZAR
- HDAC9 (histone deacetylase 9): DoRothEA, ENCODE-proximal, HOCOMOCO, PAZAR, ReMap
- HELZ: DoRothEA, ENCODE-proximal, HOCOMOCO, JASPAR, PAZAR
- HEMGN (hemogen): DoRothEA, ENCODE-distal, PAZAR
- HEPH: ENCODE-distal
- HES1: DoRothEA, ENCODE-proximal, PAZAR
- HEY2: DoRothEA, PAZAR; PMID 21572391
- HIBADH: DoRothEA, ENCODE-proximal, PAZAR
- HMCN1: DoRothEA, PAZAR, ReMap; PMID 21572391
- HMGCS2: ARACNe-GTEx, DoRothEA, PAZAR; PMID 21572391
- HNF1A: CollecTRI, ENCODE-proximal, ExTRI, GEREDB, NTNU.Curated; PMID 9685261
- HNF4A: ARACNe-GTEx, CollecTRI, DoRothEA, ENCODE-proximal, ExTRI, GEREDB, NTNU.Curated, PAZAR; PMID 9685261
- HNMT: DoRothEA, ENCODE-proximal, PAZAR
- HNRNPA3 (heterogeneous nuclear ribonucleoprotein A3): ENCODE-distal
- HNRNPR: DoRothEA, ENCODE-distal, PAZAR
- HOXB9: ENCODE-distal
- HS3ST5: DoRothEA, ENCODE-distal, PAZAR
- HSD17B2: DoRothEA, ENCODE-proximal, PAZAR
- HSH2D: ARACNe-GTEx, DoRothEA, ENCODE-distal, PAZAR
- HSPA1A: CollecTRI, DoRothEA, DoRothEA-A, ExTRI, HTRI, HTRIdb, NTNU.Curated, SIGNOR, TFe, TRRUST; PMID 19486887
- HSPB1: DoRothEA, ENCODE-proximal, PAZAR
- HYAL4: DoRothEA, PAZAR; PMID 21572391
- ICAM2: DoRothEA, ENCODE-distal, PAZAR
- ICAM4 (intercellular adhesion molecule 4 (Landsteiner-Wiener blood group)): ENCODE-distal
- ICAM5: DoRothEA, ENCODE-distal, PAZAR
- ID1: DoRothEA, ENCODE-proximal, PAZAR
- ID2: DoRothEA, ENCODE-proximal, PAZAR
- IFI27: CollecTRI, DoRothEA, DoRothEA-A, HTRI, HTRIdb, PAZAR; PMID 16331276
- IFT20: ENCODE-proximal
- IGFBP1: ENCODE-proximal
- IGFBPL1: DoRothEA, ENCODE-distal, PAZAR
- IKZF2: DoRothEA, PAZAR; PMID 21572391
- IL1R1: DoRothEA, ENCODE-proximal, PAZAR, ReMap; PMID 21572391
- IL1RN: DoRothEA, ENCODE-proximal, PAZAR
- IL2RG: ENCODE-distal
- INHA: DoRothEA, ENCODE-proximal, PAZAR
- INPP1: DoRothEA, ENCODE-proximal, PAZAR
- INSIG1: DoRothEA, ENCODE-distal, PAZAR
- INSIG2: DoRothEA, ENCODE-proximal, PAZAR
- INTS1: DoRothEA, ENCODE-proximal, PAZAR
- IPO5: DoRothEA, ENCODE-distal, PAZAR
- IRF2BP2: DoRothEA, ENCODE-proximal, PAZAR
- IRF2BPL: DoRothEA, ENCODE-proximal, PAZAR; PMID 21572391
- IRS1: DoRothEA, ENCODE-proximal, PAZAR
- ITGB1BP1: DoRothEA, ENCODE-distal, PAZAR
- ITIH2: DoRothEA, ENCODE-proximal, PAZAR
- ITPRID2: DoRothEA, ENCODE-distal, PAZAR
- JPH1: DoRothEA, ENCODE-proximal, PAZAR
- KANK3: ENCODE-distal
- KCND3: DoRothEA, HOCOMOCO, PAZAR; PMID 21572391
- KCNH2: ENCODE-distal
- KCNH5: DoRothEA, PAZAR; PMID 21572391
- KCTD1: DoRothEA, ENCODE-distal, PAZAR
- KCTD20: DoRothEA, ENCODE-distal, PAZAR
- KCTD3 (potassium channel tetramerization domain containing 3): DoRothEA, ENCODE-proximal, PAZAR
- KDM5B: DoRothEA, ENCODE-distal, PAZAR
- KEL: ENCODE-distal
- KHDC4: ENCODE-distal
- KIF9: DoRothEA, ENCODE-proximal, PAZAR
- KIZ: DoRothEA, ENCODE-proximal, PAZAR
- KLHDC2: DoRothEA, ENCODE-proximal, PAZAR
- KLHL18: DoRothEA, ENCODE-proximal, PAZAR
- KRT1: DoRothEA, ENCODE-distal, PAZAR
- KRT18: ARACNe-GTEx, DoRothEA, ENCODE-proximal, PAZAR
- KRT19: ARACNe-GTEx, DoRothEA, ENCODE-proximal, PAZAR
- KRT39: DoRothEA, ENCODE-proximal, PAZAR
- KRT4: DoRothEA, ENCODE-proximal, PAZAR
- KRT5: ENCODE-distal
- KRT6A: ENCODE-distal
- KRT6C: ENCODE-distal
- KRT7: CollecTRI, DoRothEA, PAZAR, SIGNOR, TRRUST; PMID 20043065
- KRT75: DoRothEA, ENCODE-distal, PAZAR
- KRT85: DoRothEA, PAZAR; PMID 21572391
- KRTAP3-1 (keratin associated protein 3-1): ENCODE-proximal
- KRTAP5-6: ENCODE-proximal
- LATS1: DoRothEA, ENCODE-distal, PAZAR
